Disease: DM2
Organism: Homo sapiens
Source: PhosphoSitePlus disease-associated sites

Proteins with other changes (1):
- CELF1 (CUGBP Elav-like family member 1): S28-p  (DM2-PS, DM2-PDM, DM2-PROMM no change); PMID 24376746
